# GNAQ (part 3 of 3)
Type: protein
Organism: Homo sapiens
Identifier: P50148
Protein name: Guanine nucleotide-binding protein G(q) subunit alpha

Curated causal relations that act on it:
1. LPAR2 (Lysophosphatidic acid receptor 2) up-regulates the activity of GNAQ by binding.
  Evidence (PMID 31160049; Homo sapiens, HEK-293A cell; GPCR-Ga dataset): Here we systematically quantified ligand-induced interactions between 148 GPCRs and all 11 unique G alpha subunit C-termini. For each receptor, we probed chimeric G alpha subunit activation via a transforming growth factor-alpha (TGF alpha) shedding response in HEK293 cells lacking endogenous Gq/11- and G12/13- signaling.   We defined positive coupling if any member of the subfamily scored LogRAi ≥ -1 and negative coupling if all of the members scored LogRAi < -1 (Figure 3A-B). ROC analysis gives AUC = 0.78 (Figure S4A) when considering high-confidence known coupling data and suggested a threshold of LogRAi ≥ -1.0 for defining true couplings.   The score associated to this interaction has a LogRAi ≥ -1.0.
  Evidence (PMID 35302493; Homo sapiens, HEK-293A cell; Subtype(s): Gq; Source: Bouvier; Cell line: HEK293T (Bouvier); % of 1' G protein subtype (GproteinDb merged): 80%): This study describes the development and validation of a genetically encoded ebBRET-based biosensor platform allowing live-cell mapping of GPCR-G protein coupling preferences covering 12 heterotrimeric G proteins. Profiling of 100 therapeutically relevant human GPCRs resulted in 1500 pathway-specific concentration-response curves and revealed a great diversity of coupling profiles ranging from exquisite selectivity to broad promiscuity.In our dataset, which is the first using unmodified GPCRs and Gα proteins (except for Gs), 29% of the receptors coupled to only one family, whereas others displayed more promiscuity by coupling to 2, 3, or 4 families (36%, 25%, and 10%, respectively).
2. LPAR3 (Lysophosphatidic acid receptor 3) up-regulates the activity of GNAQ by binding.
  Evidence (PMID 31160049; Homo sapiens, HEK-293A cell; GPCR-Ga dataset): Here we systematically quantified ligand-induced interactions between 148 GPCRs and all 11 unique G alpha subunit C-termini. For each receptor, we probed chimeric G alpha subunit activation via a transforming growth factor-alpha (TGF alpha) shedding response in HEK293 cells lacking endogenous Gq/11- and G12/13- signaling.   We defined positive coupling if any member of the subfamily scored LogRAi ≥ -1 and negative coupling if all of the members scored LogRAi < -1 (Figure 3A-B). ROC analysis gives AUC = 0.78 (Figure S4A) when considering high-confidence known coupling data and suggested a threshold of LogRAi ≥ -1.0 for defining true couplings.   The score associated to this interaction has a LogRAi ≥ -1.0.
3. LPAR3 (Lysophosphatidic acid receptor 3) up-regulates GNAQ by binding.
  Evidence (PMID 12531543; Homo sapiens): Lpa3couples to gq
4. LPAR4 (Lysophosphatidic acid receptor 4) up-regulates the activity of GNAQ by binding.
  Evidence (PMID 31160049; Homo sapiens, HEK-293A cell; GPCR-Ga dataset): Here we systematically quantified ligand-induced interactions between 148 GPCRs and all 11 unique G alpha subunit C-termini. For each receptor, we probed chimeric G alpha subunit activation via a transforming growth factor-alpha (TGF alpha) shedding response in HEK293 cells lacking endogenous Gq/11- and G12/13- signaling.   We defined positive coupling if any member of the subfamily scored LogRAi ≥ -1 and negative coupling if all of the members scored LogRAi < -1 (Figure 3A-B). ROC analysis gives AUC = 0.78 (Figure S4A) when considering high-confidence known coupling data and suggested a threshold of LogRAi ≥ -1.0 for defining true couplings.   The score associated to this interaction has a LogRAi ≥ -1.0.
5. LPAR6 (Lysophosphatidic acid receptor 6) up-regulates GNAQ by binding.
  Evidence (PMID 15856019; Homo sapiens): Lysophosphatidic acid (lpa), a major g protein coupled receptor (gpcr)-activating ligand present in serum, elicits growth factor like responses by stimulating specific gpcrs coupled to heterotrimeric g proteins such as g(i), g(q), and g12/13.
6. LTB4R (Leukotriene B4 receptor 1) up-regulates the activity of GNAQ by binding.
  Evidence (PMID 35302493; Homo sapiens, HEK-293A cell; Subtype(s): Gq; Source: Bouvier; Cell line: HEK293T (Bouvier); % of 1' G protein subtype (GproteinDb merged): 59%): This study describes the development and validation of a genetically encoded ebBRET-based biosensor platform allowing live-cell mapping of GPCR-G protein coupling preferences covering 12 heterotrimeric G proteins. Profiling of 100 therapeutically relevant human GPCRs resulted in 1500 pathway-specific concentration-response curves and revealed a great diversity of coupling profiles ranging from exquisite selectivity to broad promiscuity.In our dataset, which is the first using unmodified GPCRs and Gα proteins (except for Gs), 29% of the receptors coupled to only one family, whereas others displayed more promiscuity by coupling to 2, 3, or 4 families (36%, 25%, and 10%, respectively).
7. MC1R (Melanocyte-stimulating hormone receptor) up-regulates the activity of GNAQ by binding.
  Evidence (PMID 31160049; Homo sapiens, HEK-293A cell; GPCR-Ga dataset): Here we systematically quantified ligand-induced interactions between 148 GPCRs and all 11 unique G alpha subunit C-termini. For each receptor, we probed chimeric G alpha subunit activation via a transforming growth factor-alpha (TGF alpha) shedding response in HEK293 cells lacking endogenous Gq/11- and G12/13- signaling.   We defined positive coupling if any member of the subfamily scored LogRAi ≥ -1 and negative coupling if all of the members scored LogRAi < -1 (Figure 3A-B). ROC analysis gives AUC = 0.78 (Figure S4A) when considering high-confidence known coupling data and suggested a threshold of LogRAi ≥ -1.0 for defining true couplings.   The score associated to this interaction has a LogRAi ≥ -1.0.
8. MC3R (Melanocortin receptor 3) up-regulates the activity of GNAQ by binding.
  Evidence (PMID 31160049; Homo sapiens, HEK-293A cell; GPCR-Ga dataset): Here we systematically quantified ligand-induced interactions between 148 GPCRs and all 11 unique G alpha subunit C-termini. For each receptor, we probed chimeric G alpha subunit activation via a transforming growth factor-alpha (TGF alpha) shedding response in HEK293 cells lacking endogenous Gq/11- and G12/13- signaling.   We defined positive coupling if any member of the subfamily scored LogRAi ≥ -1 and negative coupling if all of the members scored LogRAi < -1 (Figure 3A-B). ROC analysis gives AUC = 0.78 (Figure S4A) when considering high-confidence known coupling data and suggested a threshold of LogRAi ≥ -1.0 for defining true couplings.   The score associated to this interaction has a LogRAi ≥ -1.0.
9. MC4R (Melanocortin receptor 4) up-regulates the activity of GNAQ by binding.
  Evidence (PMID 31160049; Homo sapiens, HEK-293A cell; GPCR-Ga dataset): Here we systematically quantified ligand-induced interactions between 148 GPCRs and all 11 unique G alpha subunit C-termini. For each receptor, we probed chimeric G alpha subunit activation via a transforming growth factor-alpha (TGF alpha) shedding response in HEK293 cells lacking endogenous Gq/11- and G12/13- signaling.   We defined positive coupling if any member of the subfamily scored LogRAi ≥ -1 and negative coupling if all of the members scored LogRAi < -1 (Figure 3A-B). ROC analysis gives AUC = 0.78 (Figure S4A) when considering high-confidence known coupling data and suggested a threshold of LogRAi ≥ -1.0 for defining true couplings.   The score associated to this interaction has a LogRAi ≥ -1.0.
10. MC5R (Melanocortin receptor 5) up-regulates the activity of GNAQ by binding.
  Evidence (PMID 31160049; Homo sapiens, HEK-293A cell; GPCR-Ga dataset): Here we systematically quantified ligand-induced interactions between 148 GPCRs and all 11 unique G alpha subunit C-termini. For each receptor, we probed chimeric G alpha subunit activation via a transforming growth factor-alpha (TGF alpha) shedding response in HEK293 cells lacking endogenous Gq/11- and G12/13- signaling.   We defined positive coupling if any member of the subfamily scored LogRAi ≥ -1 and negative coupling if all of the members scored LogRAi < -1 (Figure 3A-B). ROC analysis gives AUC = 0.78 (Figure S4A) when considering high-confidence known coupling data and suggested a threshold of LogRAi ≥ -1.0 for defining true couplings.   The score associated to this interaction has a LogRAi ≥ -1.0.
  Evidence (PMID 37742189; Homo sapiens, HEK-293A cell; Subtype(s): Gq; Source: Martemyanov; Cell line: HEK293T (Martemyanov); % of 1' G protein subtype (GproteinDb merged): 62%): Here, we quantitatively measure the enzymatic activity of GPCRs in living cells and reveal the G protein selectivity of 124 GPCRs with the exact rank order of their G protein preference. Using this information, we establish a classification of GPCRs by functional selectivity, discover the existence of a G12/13-coupled receptor, G15-coupled receptors, and a variety of subclasses for Gi/o-, Gq-, and Gs-coupled receptors, culminating in development of the predictive algorithm of G protein selectivity.
11. MCHR1 (Melanin-concentrating hormone receptor 1) up-regulates the activity of GNAQ by binding.
  Evidence (PMID 31160049; Homo sapiens, HEK-293A cell; GPCR-Ga dataset): Here we systematically quantified ligand-induced interactions between 148 GPCRs and all 11 unique G alpha subunit C-termini. For each receptor, we probed chimeric G alpha subunit activation via a transforming growth factor-alpha (TGF alpha) shedding response in HEK293 cells lacking endogenous Gq/11- and G12/13- signaling.   We defined positive coupling if any member of the subfamily scored LogRAi ≥ -1 and negative coupling if all of the members scored LogRAi < -1 (Figure 3A-B). ROC analysis gives AUC = 0.78 (Figure S4A) when considering high-confidence known coupling data and suggested a threshold of LogRAi ≥ -1.0 for defining true couplings.   The score associated to this interaction has a LogRAi ≥ -1.0.
12. MCHR2 (Melanin-concentrating hormone receptor 2) up-regulates the activity of GNAQ by binding.
  Evidence (PMID 31160049; Homo sapiens, HEK-293A cell; GPCR-Ga dataset): Here we systematically quantified ligand-induced interactions between 148 GPCRs and all 11 unique G alpha subunit C-termini. For each receptor, we probed chimeric G alpha subunit activation via a transforming growth factor-alpha (TGF alpha) shedding response in HEK293 cells lacking endogenous Gq/11- and G12/13- signaling.   We defined positive coupling if any member of the subfamily scored LogRAi ≥ -1 and negative coupling if all of the members scored LogRAi < -1 (Figure 3A-B). ROC analysis gives AUC = 0.78 (Figure S4A) when considering high-confidence known coupling data and suggested a threshold of LogRAi ≥ -1.0 for defining true couplings.   The score associated to this interaction has a LogRAi ≥ -1.0.
13. MLNR (Motilin receptor) up-regulates the activity of GNAQ by binding.
  Evidence (PMID 31160049; Homo sapiens; GPCR-Ga dataset): Here we systematically quantified ligand-induced interactions between 148 GPCRs and all 11 unique G alpha subunit C-termini. For each receptor, we probed chimeric G alpha subunit activation via a transforming growth factor-alpha (TGF alpha) shedding response in HEK293 cells lacking endogenous Gq/11- and G12/13- signaling.   We defined positive coupling if any member of the subfamily scored LogRAi ≥ -1 and negative coupling if all of the members scored LogRAi < -1 (Figure 3A-B). ROC analysis gives AUC = 0.78 (Figure S4A) when considering high-confidence known coupling data and suggested a threshold of LogRAi ≥ -1.0 for defining true couplings.   The score associated to this interaction has a LogRAi ≥ -1.0.
14. MRGPRD (Mas-related G protein-coupled receptor member D) up-regulates the activity of GNAQ by binding.
  Evidence (PMID 33886554; Homo sapiens, HOSE-A cell; Subtype(s): Gq; Source: Lambert; Cell line: HEK293 (Lambert); % of 1' G protein subtype (GproteinDb merged): 37%): Using this threshold G protein coupling was detected for 22 of the 48 receptors and 48 of the 240 pairings in our sample (Fig 3; S1 File). We detected constitutive coupling of 18 receptors to Gi1, 8 receptors to Gs, 6 receptors to Gq, 7 receptors to G13, and 9 receptors to G15. Of the 22 profiled receptors 11 are annotated for G protein coupling in the IUPHAR Guide to Pharmacology (GtoPdb), and within this set there was excellent agreement between our results and annotated coupling
15. MRGPRX1 (Mas-related G protein-coupled receptor member X1) up-regulates the activity of GNAQ by binding.
  Evidence (PMID 31160049; Homo sapiens, HEK-293A cell; GPCR-Ga dataset): Here we systematically quantified ligand-induced interactions between 148 GPCRs and all 11 unique G alpha subunit C-termini. For each receptor, we probed chimeric G alpha subunit activation via a transforming growth factor-alpha (TGF alpha) shedding response in HEK293 cells lacking endogenous Gq/11- and G12/13- signaling.   We defined positive coupling if any member of the subfamily scored LogRAi ≥ -1 and negative coupling if all of the members scored LogRAi < -1 (Figure 3A-B). ROC analysis gives AUC = 0.78 (Figure S4A) when considering high-confidence known coupling data and suggested a threshold of LogRAi ≥ -1.0 for defining true couplings.   The score associated to this interaction has a LogRAi ≥ -1.0.
16. MRGPRX2 (Mas-related G protein-coupled receptor member X2) up-regulates the activity of GNAQ by binding.
  Evidence (PMID 31160049; Homo sapiens, HEK-293A cell; GPCR-Ga dataset): Here we systematically quantified ligand-induced interactions between 148 GPCRs and all 11 unique G alpha subunit C-termini. For each receptor, we probed chimeric G alpha subunit activation via a transforming growth factor-alpha (TGF alpha) shedding response in HEK293 cells lacking endogenous Gq/11- and G12/13- signaling.   We defined positive coupling if any member of the subfamily scored LogRAi ≥ -1 and negative coupling if all of the members scored LogRAi < -1 (Figure 3A-B). ROC analysis gives AUC = 0.78 (Figure S4A) when considering high-confidence known coupling data and suggested a threshold of LogRAi ≥ -1.0 for defining true couplings.   The score associated to this interaction has a LogRAi ≥ -1.0.
17. NMBR (Neuromedin-B receptor) up-regulates GNAQ by binding.
  Evidence (PMID 8026589; Homo sapiens): G-proteins of the q family have been implicated as mediators of bombesin receptors action. This suggests that nmb-r couples to g?q, and that grp-r and nmb-r show distinct g-protein coupling preferences in the xenopus oocyte.
18. NMBR (Neuromedin-B receptor) up-regulates the activity of GNAQ by binding.
  Evidence (PMID 31160049; Homo sapiens; GPCR-Ga dataset): Here we systematically quantified ligand-induced interactions between 148 GPCRs and all 11 unique G alpha subunit C-termini. For each receptor, we probed chimeric G alpha subunit activation via a transforming growth factor-alpha (TGF alpha) shedding response in HEK293 cells lacking endogenous Gq/11- and G12/13- signaling.   We defined positive coupling if any member of the subfamily scored LogRAi ≥ -1 and negative coupling if all of the members scored LogRAi < -1 (Figure 3A-B). ROC analysis gives AUC = 0.78 (Figure S4A) when considering high-confidence known coupling data and suggested a threshold of LogRAi ≥ -1.0 for defining true couplings.   The score associated to this interaction has a LogRAi ≥ -1.0.
19. NMUR1 (Neuromedin-U receptor 1) up-regulates the activity of GNAQ by binding.
  Evidence (PMID 31160049; Homo sapiens, HEK-293A cell; GPCR-Ga dataset): Here we systematically quantified ligand-induced interactions between 148 GPCRs and all 11 unique G alpha subunit C-termini. For each receptor, we probed chimeric G alpha subunit activation via a transforming growth factor-alpha (TGF alpha) shedding response in HEK293 cells lacking endogenous Gq/11- and G12/13- signaling.   We defined positive coupling if any member of the subfamily scored LogRAi ≥ -1 and negative coupling if all of the members scored LogRAi < -1 (Figure 3A-B). ROC analysis gives AUC = 0.78 (Figure S4A) when considering high-confidence known coupling data and suggested a threshold of LogRAi ≥ -1.0 for defining true couplings.   The score associated to this interaction has a LogRAi ≥ -1.0.
20. NMUR2 (Neuromedin-U receptor 2) up-regulates the activity of GNAQ by binding.
  Evidence (PMID 31160049; Homo sapiens, HEK-293A cell; GPCR-Ga dataset): Here we systematically quantified ligand-induced interactions between 148 GPCRs and all 11 unique G alpha subunit C-termini. For each receptor, we probed chimeric G alpha subunit activation via a transforming growth factor-alpha (TGF alpha) shedding response in HEK293 cells lacking endogenous Gq/11- and G12/13- signaling.   We defined positive coupling if any member of the subfamily scored LogRAi ≥ -1 and negative coupling if all of the members scored LogRAi < -1 (Figure 3A-B). ROC analysis gives AUC = 0.78 (Figure S4A) when considering high-confidence known coupling data and suggested a threshold of LogRAi ≥ -1.0 for defining true couplings.   The score associated to this interaction has a LogRAi ≥ -1.0.
21. NTSR1 (Neurotensin receptor type 1) up-regulates the activity of GNAQ by binding.
  Evidence (PMID 37742189; Homo sapiens, HEK-293A cell; Subtype(s): Gq; Source: Martemyanov, Roth; Cell line: HEK293T (Martemyanov, Roth); % of 1' G protein subtype (GproteinDb merged): 98%): Here, we quantitatively measure the enzymatic activity of GPCRs in living cells and reveal the G protein selectivity of 124 GPCRs with the exact rank order of their G protein preference. Using this information, we establish a classification of GPCRs by functional selectivity, discover the existence of a G12/13-coupled receptor, G15-coupled receptors, and a variety of subclasses for Gi/o-, Gq-, and Gs-coupled receptors, culminating in development of the predictive algorithm of G protein selectivity.
  Evidence (PMID 28341345; Cricetulus longicaudatus, CHO-K1 cell): Altogether, these results reveal for the first time the ability of hNTS1 to directly activate the Gαq-, Gαi1-, GαoA-, and Gα13-mediated signaling pathways
22. OXGR1 (2-oxoglutarate receptor 1) up-regulates the activity of GNAQ by binding.
  Evidence (PMID 31160049; Homo sapiens, HEK-293A cell; GPCR-Ga dataset): Here we systematically quantified ligand-induced interactions between 148 GPCRs and all 11 unique G alpha subunit C-termini. For each receptor, we probed chimeric G alpha subunit activation via a transforming growth factor-alpha (TGF alpha) shedding response in HEK293 cells lacking endogenous Gq/11- and G12/13- signaling.   We defined positive coupling if any member of the subfamily scored LogRAi ≥ -1 and negative coupling if all of the members scored LogRAi < -1 (Figure 3A-B). ROC analysis gives AUC = 0.78 (Figure S4A) when considering high-confidence known coupling data and suggested a threshold of LogRAi ≥ -1.0 for defining true couplings.   The score associated to this interaction has a LogRAi ≥ -1.0.
  Evidence (PMID 37742189; Homo sapiens, HEK-293A cell; Subtype(s): Gq; Source: Martemyanov; Cell line: HEK293T (Martemyanov); % of 1' G protein subtype (GproteinDb merged): 100%): Here, we quantitatively measure the enzymatic activity of GPCRs in living cells and reveal the G protein selectivity of 124 GPCRs with the exact rank order of their G protein preference. Using this information, we establish a classification of GPCRs by functional selectivity, discover the existence of a G12/13-coupled receptor, G15-coupled receptors, and a variety of subclasses for Gi/o-, Gq-, and Gs-coupled receptors, culminating in development of the predictive algorithm of G protein selectivity.
23. OXTR (Oxytocin receptor) up-regulates the activity of GNAQ by binding.
  Evidence (PMID 31160049; Homo sapiens, HEK-293A cell; GPCR-Ga dataset): Here we systematically quantified ligand-induced interactions between 148 GPCRs and all 11 unique G alpha subunit C-termini. For each receptor, we probed chimeric G alpha subunit activation via a transforming growth factor-alpha (TGF alpha) shedding response in HEK293 cells lacking endogenous Gq/11- and G12/13- signaling.   We defined positive coupling if any member of the subfamily scored LogRAi ≥ -1 and negative coupling if all of the members scored LogRAi < -1 (Figure 3A-B). ROC analysis gives AUC = 0.78 (Figure S4A) when considering high-confidence known coupling data and suggested a threshold of LogRAi ≥ -1.0 for defining true couplings.   The score associated to this interaction has a LogRAi ≥ -1.0.
  Evidence (PMID 30739093; Homo sapiens): OT binds to its cognate G protein–coupled receptor (OTR) and exerts diverse effects, including stimulation (Gs) or inhibition (Gi/o) of adenylyl cyclase, stimulation of potassium channel currents (Gi), and activation of phospholipase C (Gq).
  Evidence (PMID 35302493; Homo sapiens, HEK-293A cell; Subtype(s): Gq; Source: Bouvier, Lambert, Martemyanov; Cell line: HEK293T (Bouvier, Martemyanov); HEK293 (Lambert); % of 1' G protein subtype (GproteinDb merged): 75%): This study describes the development and validation of a genetically encoded ebBRET-based biosensor platform allowing live-cell mapping of GPCR-G protein coupling preferences covering 12 heterotrimeric G proteins. Profiling of 100 therapeutically relevant human GPCRs resulted in 1500 pathway-specific concentration-response curves and revealed a great diversity of coupling profiles ranging from exquisite selectivity to broad promiscuity.In our dataset, which is the first using unmodified GPCRs and Gα proteins (except for Gs), 29% of the receptors coupled to only one family, whereas others displayed more promiscuity by coupling to 2, 3, or 4 families (36%, 25%, and 10%, respectively).
  Evidence (PMID 37742189; Homo sapiens, HEK-293A cell; Subtype(s): Gq; Source: Bouvier, Lambert, Martemyanov; Cell line: HEK293T (Bouvier, Martemyanov); HEK293 (Lambert); % of 1' G protein subtype (GproteinDb merged): 75%): Here, we quantitatively measure the enzymatic activity of GPCRs in living cells and reveal the G protein selectivity of 124 GPCRs with the exact rank order of their G protein preference. Using this information, we establish a classification of GPCRs by functional selectivity, discover the existence of a G12/13-coupled receptor, G15-coupled receptors, and a variety of subclasses for Gi/o-, Gq-, and Gs-coupled receptors, culminating in development of the predictive algorithm of G protein selectivity.
24. P2RY11 (P2Y purinoceptor 11) up-regulates the activity of GNAQ by binding.
  Evidence (PMID 31160049; Homo sapiens, HEK-293A cell; GPCR-Ga dataset): Here we systematically quantified ligand-induced interactions between 148 GPCRs and all 11 unique G alpha subunit C-termini. For each receptor, we probed chimeric G alpha subunit activation via a transforming growth factor-alpha (TGF alpha) shedding response in HEK293 cells lacking endogenous Gq/11- and G12/13- signaling.   We defined positive coupling if any member of the subfamily scored LogRAi ≥ -1 and negative coupling if all of the members scored LogRAi < -1 (Figure 3A-B). ROC analysis gives AUC = 0.78 (Figure S4A) when considering high-confidence known coupling data and suggested a threshold of LogRAi ≥ -1.0 for defining true couplings.   The score associated to this interaction has a LogRAi ≥ -1.0.
25. P2RY13 (P2Y purinoceptor 13) up-regulates the activity of GNAQ by binding.
  Evidence (PMID 31160049; Homo sapiens, HEK-293A cell; GPCR-Ga dataset): Here we systematically quantified ligand-induced interactions between 148 GPCRs and all 11 unique G alpha subunit C-termini. For each receptor, we probed chimeric G alpha subunit activation via a transforming growth factor-alpha (TGF alpha) shedding response in HEK293 cells lacking endogenous Gq/11- and G12/13- signaling.   We defined positive coupling if any member of the subfamily scored LogRAi ≥ -1 and negative coupling if all of the members scored LogRAi < -1 (Figure 3A-B). ROC analysis gives AUC = 0.78 (Figure S4A) when considering high-confidence known coupling data and suggested a threshold of LogRAi ≥ -1.0 for defining true couplings.   The score associated to this interaction has a LogRAi ≥ -1.0.
26. P2RY2 (P2Y purinoceptor 2) up-regulates the activity of GNAQ by binding.
  Evidence (PMID 35302493; Homo sapiens, HEK-293A cell; Subtype(s): Gq; Source: Bouvier; Cell line: HEK293T (Bouvier); % of 1' G protein subtype (GproteinDb merged): 91%): This study describes the development and validation of a genetically encoded ebBRET-based biosensor platform allowing live-cell mapping of GPCR-G protein coupling preferences covering 12 heterotrimeric G proteins. Profiling of 100 therapeutically relevant human GPCRs resulted in 1500 pathway-specific concentration-response curves and revealed a great diversity of coupling profiles ranging from exquisite selectivity to broad promiscuity.In our dataset, which is the first using unmodified GPCRs and Gα proteins (except for Gs), 29% of the receptors coupled to only one family, whereas others displayed more promiscuity by coupling to 2, 3, or 4 families (36%, 25%, and 10%, respectively).
27. PRLHR (Prolactin-releasing peptide receptor) up-regulates the activity of GNAQ by binding.
  Evidence (PMID 31160049; Homo sapiens, HEK-293A cell; GPCR-Ga dataset): Here we systematically quantified ligand-induced interactions between 148 GPCRs and all 11 unique G alpha subunit C-termini. For each receptor, we probed chimeric G alpha subunit activation via a transforming growth factor-alpha (TGF alpha) shedding response in HEK293 cells lacking endogenous Gq/11- and G12/13- signaling.   We defined positive coupling if any member of the subfamily scored LogRAi ≥ -1 and negative coupling if all of the members scored LogRAi < -1 (Figure 3A-B). ROC analysis gives AUC = 0.78 (Figure S4A) when considering high-confidence known coupling data and suggested a threshold of LogRAi ≥ -1.0 for defining true couplings.   The score associated to this interaction has a LogRAi ≥ -1.0.
28. PTAFR (Platelet-activating factor receptor) up-regulates the activity of GNAQ by binding.
  Evidence (PMID 31160049; Homo sapiens; GPCR-Ga dataset): Here we systematically quantified ligand-induced interactions between 148 GPCRs and all 11 unique G alpha subunit C-termini. For each receptor, we probed chimeric G alpha subunit activation via a transforming growth factor-alpha (TGF alpha) shedding response in HEK293 cells lacking endogenous Gq/11- and G12/13- signaling.   We defined positive coupling if any member of the subfamily scored LogRAi ≥ -1 and negative coupling if all of the members scored LogRAi < -1 (Figure 3A-B). ROC analysis gives AUC = 0.78 (Figure S4A) when considering high-confidence known coupling data and suggested a threshold of LogRAi ≥ -1.0 for defining true couplings.   The score associated to this interaction has a LogRAi ≥ -1.0.
29. PTGER1 (Prostaglandin E2 receptor EP1 subtype) up-regulates the activity of GNAQ by binding.
  Evidence (PMID 35302493; Homo sapiens, HEK-293A cell; Subtype(s): Gq; Source: Bouvier, Martemyanov; Cell line: HEK293T (Bouvier, Martemyanov); HEK293A (); % of 1' G protein subtype (GproteinDb merged): 86%): This study describes the development and validation of a genetically encoded ebBRET-based biosensor platform allowing live-cell mapping of GPCR-G protein coupling preferences covering 12 heterotrimeric G proteins. Profiling of 100 therapeutically relevant human GPCRs resulted in 1500 pathway-specific concentration-response curves and revealed a great diversity of coupling profiles ranging from exquisite selectivity to broad promiscuity.In our dataset, which is the first using unmodified GPCRs and Gα proteins (except for Gs), 29% of the receptors coupled to only one family, whereas others displayed more promiscuity by coupling to 2, 3, or 4 families (36%, 25%, and 10%, respectively).
  Evidence (PMID 37742189; Homo sapiens, HEK-293A cell; Subtype(s): Gq; Source: Bouvier, Martemyanov; Cell line: HEK293T (Bouvier, Martemyanov); HEK293A (); % of 1' G protein subtype (GproteinDb merged): 86%): Here, we quantitatively measure the enzymatic activity of GPCRs in living cells and reveal the G protein selectivity of 124 GPCRs with the exact rank order of their G protein preference. Using this information, we establish a classification of GPCRs by functional selectivity, discover the existence of a G12/13-coupled receptor, G15-coupled receptors, and a variety of subclasses for Gi/o-, Gq-, and Gs-coupled receptors, culminating in development of the predictive algorithm of G protein selectivity.
  Evidence (PMID 31160049; Homo sapiens, HEK-293A cell; GPCR-Ga dataset): Here we systematically quantified ligand-induced interactions between 148 GPCRs and all 11 unique G alpha subunit C-termini. For each receptor, we probed chimeric G alpha subunit activation via a transforming growth factor-alpha (TGF alpha) shedding response in HEK293 cells lacking endogenous Gq/11- and G12/13- signaling.   We defined positive coupling if any member of the subfamily scored LogRAi ≥ -1 and negative coupling if all of the members scored LogRAi < -1 (Figure 3A-B). ROC analysis gives AUC = 0.78 (Figure S4A) when considering high-confidence known coupling data and suggested a threshold of LogRAi ≥ -1.0 for defining true couplings.   The score associated to this interaction has a LogRAi ≥ -1.0.
30. PTGER1 (Prostaglandin E2 receptor EP1 subtype) up-regulates GNAQ by binding.
  Evidence (PMID 17251915; Homo sapiens, colonic cancer cell): Ep1 is a galfaq-coupled receptor that promotes calcium mobilization and pkc activation, whereas ep2 and ep4, which have a more prominent role in colon cancer, are coupled to galfas and stimulate camp accumulation
31. PTGFR (Prostaglandin F2-alpha receptor) up-regulates the activity of GNAQ by binding.
  Evidence (PMID 31160049; Homo sapiens, HEK-293A cell; GPCR-Ga dataset): Here we systematically quantified ligand-induced interactions between 148 GPCRs and all 11 unique G alpha subunit C-termini. For each receptor, we probed chimeric G alpha subunit activation via a transforming growth factor-alpha (TGF alpha) shedding response in HEK293 cells lacking endogenous Gq/11- and G12/13- signaling.   We defined positive coupling if any member of the subfamily scored LogRAi ≥ -1 and negative coupling if all of the members scored LogRAi < -1 (Figure 3A-B). ROC analysis gives AUC = 0.78 (Figure S4A) when considering high-confidence known coupling data and suggested a threshold of LogRAi ≥ -1.0 for defining true couplings.   The score associated to this interaction has a LogRAi ≥ -1.0.
  Evidence (PMID 35302493; Homo sapiens, HEK-293A cell; Subtype(s): Gq; Source: Bouvier; Cell line: HEK293T (Bouvier); HEK293A (); % of 1' G protein subtype (GproteinDb merged): 96%): This study describes the development and validation of a genetically encoded ebBRET-based biosensor platform allowing live-cell mapping of GPCR-G protein coupling preferences covering 12 heterotrimeric G proteins. Profiling of 100 therapeutically relevant human GPCRs resulted in 1500 pathway-specific concentration-response curves and revealed a great diversity of coupling profiles ranging from exquisite selectivity to broad promiscuity.In our dataset, which is the first using unmodified GPCRs and Gα proteins (except for Gs), 29% of the receptors coupled to only one family, whereas others displayed more promiscuity by coupling to 2, 3, or 4 families (36%, 25%, and 10%, respectively).
32. PTGIR (Prostacyclin receptor) up-regulates the activity of GNAQ by binding.
  Evidence (PMID 31160049; Homo sapiens, HEK-293A cell; GPCR-Ga dataset): Here we systematically quantified ligand-induced interactions between 148 GPCRs and all 11 unique G alpha subunit C-termini. For each receptor, we probed chimeric G alpha subunit activation via a transforming growth factor-alpha (TGF alpha) shedding response in HEK293 cells lacking endogenous Gq/11- and G12/13- signaling.   We defined positive coupling if any member of the subfamily scored LogRAi ≥ -1 and negative coupling if all of the members scored LogRAi < -1 (Figure 3A-B). ROC analysis gives AUC = 0.78 (Figure S4A) when considering high-confidence known coupling data and suggested a threshold of LogRAi ≥ -1.0 for defining true couplings.   The score associated to this interaction has a LogRAi ≥ -1.0.
33. PTH1R (Parathyroid hormone/parathyroid hormone-related peptide receptor) up-regulates the activity of GNAQ by binding.
  Evidence (PMID 28363951): This calciotropic hormone exerts its actions via binding to the PTH/PTH-related peptide receptor (PTH1R), which couples to multiple heterotrimeric G proteins, including Gs and Gq/11.
  Evidence (PMID 37742189; Homo sapiens, HEK-293A cell; Subtype(s): Gq; Source: Bouvier, Martemyanov; Cell line: HEK293T (Bouvier, Martemyanov); % of 1' G protein subtype (GproteinDb merged): 38%): Here, we quantitatively measure the enzymatic activity of GPCRs in living cells and reveal the G protein selectivity of 124 GPCRs with the exact rank order of their G protein preference. Using this information, we establish a classification of GPCRs by functional selectivity, discover the existence of a G12/13-coupled receptor, G15-coupled receptors, and a variety of subclasses for Gi/o-, Gq-, and Gs-coupled receptors, culminating in development of the predictive algorithm of G protein selectivity.
  Evidence (PMID 35302493; Homo sapiens, HEK-293A cell; Subtype(s): Gq; Source: Bouvier, Martemyanov; Cell line: HEK293T (Bouvier, Martemyanov); % of 1' G protein subtype (GproteinDb merged): 38%): This study describes the development and validation of a genetically encoded ebBRET-based biosensor platform allowing live-cell mapping of GPCR-G protein coupling preferences covering 12 heterotrimeric G proteins. Profiling of 100 therapeutically relevant human GPCRs resulted in 1500 pathway-specific concentration-response curves and revealed a great diversity of coupling profiles ranging from exquisite selectivity to broad promiscuity.In our dataset, which is the first using unmodified GPCRs and Gα proteins (except for Gs), 29% of the receptors coupled to only one family, whereas others displayed more promiscuity by coupling to 2, 3, or 4 families (36%, 25%, and 10%, respectively).
34. S1PR2 (Sphingosine 1-phosphate receptor 2) up-regulates the activity of GNAQ by binding.
  Evidence (PMID 31160049; Homo sapiens, HEK-293A cell; GPCR-Ga dataset): Here we systematically quantified ligand-induced interactions between 148 GPCRs and all 11 unique G alpha subunit C-termini. For each receptor, we probed chimeric G alpha subunit activation via a transforming growth factor-alpha (TGF alpha) shedding response in HEK293 cells lacking endogenous Gq/11- and G12/13- signaling.   We defined positive coupling if any member of the subfamily scored LogRAi ≥ -1 and negative coupling if all of the members scored LogRAi < -1 (Figure 3A-B). ROC analysis gives AUC = 0.78 (Figure S4A) when considering high-confidence known coupling data and suggested a threshold of LogRAi ≥ -1.0 for defining true couplings.   The score associated to this interaction has a LogRAi ≥ -1.0.
35. S1PR2 (Sphingosine 1-phosphate receptor 2) up-regulates GNAQ by binding.
  Evidence (PMID 10488065; Homo sapiens, HEK-293 cell): Edg-3 and edg-5 couple not only to gibut also to gqand g13.
36. S1PR3 (Sphingosine 1-phosphate receptor 3) up-regulates the activity of GNAQ by binding.
  Evidence (PMID 31160049; Homo sapiens, HEK-293A cell; GPCR-Ga dataset): Here we systematically quantified ligand-induced interactions between 148 GPCRs and all 11 unique G alpha subunit C-termini. For each receptor, we probed chimeric G alpha subunit activation via a transforming growth factor-alpha (TGF alpha) shedding response in HEK293 cells lacking endogenous Gq/11- and G12/13- signaling.   We defined positive coupling if any member of the subfamily scored LogRAi ≥ -1 and negative coupling if all of the members scored LogRAi < -1 (Figure 3A-B). ROC analysis gives AUC = 0.78 (Figure S4A) when considering high-confidence known coupling data and suggested a threshold of LogRAi ≥ -1.0 for defining true couplings.   The score associated to this interaction has a LogRAi ≥ -1.0.
37. SCTR (Secretin receptor) up-regulates the activity of GNAQ by binding.
  Evidence (PMID 37742189; Homo sapiens, HEK-293A cell; Subtype(s): Gq; Source: Martemyanov; Cell line: HEK293T (Martemyanov); % of 1' G protein subtype (GproteinDb merged): 5%): Here, we quantitatively measure the enzymatic activity of GPCRs in living cells and reveal the G protein selectivity of 124 GPCRs with the exact rank order of their G protein preference. Using this information, we establish a classification of GPCRs by functional selectivity, discover the existence of a G12/13-coupled receptor, G15-coupled receptors, and a variety of subclasses for Gi/o-, Gq-, and Gs-coupled receptors, culminating in development of the predictive algorithm of G protein selectivity.
38. SSTR2 (Somatostatin receptor type 2) up-regulates the activity of GNAQ by binding.
  Evidence (PMID 35302493; Homo sapiens, HEK-293A cell; Subtype(s): Gq; Source: Bouvier; Cell line: HEK293T (Bouvier); % of 1' G protein subtype (GproteinDb merged): 31%): This study describes the development and validation of a genetically encoded ebBRET-based biosensor platform allowing live-cell mapping of GPCR-G protein coupling preferences covering 12 heterotrimeric G proteins. Profiling of 100 therapeutically relevant human GPCRs resulted in 1500 pathway-specific concentration-response curves and revealed a great diversity of coupling profiles ranging from exquisite selectivity to broad promiscuity.In our dataset, which is the first using unmodified GPCRs and Gα proteins (except for Gs), 29% of the receptors coupled to only one family, whereas others displayed more promiscuity by coupling to 2, 3, or 4 families (36%, 25%, and 10%, respectively).
39. TACR1 (Substance-P receptor) up-regulates the activity of GNAQ by binding.
  Evidence (PMID 31160049; Homo sapiens; GPCR-Ga dataset): Here we systematically quantified ligand-induced interactions between 148 GPCRs and all 11 unique G alpha subunit C-termini. For each receptor, we probed chimeric G alpha subunit activation via a transforming growth factor-alpha (TGF alpha) shedding response in HEK293 cells lacking endogenous Gq/11- and G12/13- signaling.   We defined positive coupling if any member of the subfamily scored LogRAi ≥ -1 and negative coupling if all of the members scored LogRAi < -1 (Figure 3A-B). ROC analysis gives AUC = 0.78 (Figure S4A) when considering high-confidence known coupling data and suggested a threshold of LogRAi ≥ -1.0 for defining true couplings.   The score associated to this interaction has a LogRAi ≥ -1.0.
  Evidence (PMID 37742189; Homo sapiens, HEK-293A cell; Subtype(s): Gq; Source: Martemyanov; Cell line: HEK293T (Martemyanov); % of 1' G protein subtype (GproteinDb merged): 100%): Here, we quantitatively measure the enzymatic activity of GPCRs in living cells and reveal the G protein selectivity of 124 GPCRs with the exact rank order of their G protein preference. Using this information, we establish a classification of GPCRs by functional selectivity, discover the existence of a G12/13-coupled receptor, G15-coupled receptors, and a variety of subclasses for Gi/o-, Gq-, and Gs-coupled receptors, culminating in development of the predictive algorithm of G protein selectivity.
40. TACR2 (Substance-K receptor) up-regulates the activity of GNAQ by binding.
  Evidence (PMID 31160049; Homo sapiens, HEK-293A cell; GPCR-Ga dataset): Here we systematically quantified ligand-induced interactions between 148 GPCRs and all 11 unique G alpha subunit C-termini. For each receptor, we probed chimeric G alpha subunit activation via a transforming growth factor-alpha (TGF alpha) shedding response in HEK293 cells lacking endogenous Gq/11- and G12/13- signaling.   We defined positive coupling if any member of the subfamily scored LogRAi ≥ -1 and negative coupling if all of the members scored LogRAi < -1 (Figure 3A-B). ROC analysis gives AUC = 0.78 (Figure S4A) when considering high-confidence known coupling data and suggested a threshold of LogRAi ≥ -1.0 for defining true couplings.   The score associated to this interaction has a LogRAi ≥ -1.0.
  Evidence (PMID 37742189; Homo sapiens, HEK-293A cell; Subtype(s): Gq; Source: Martemyanov; Cell line: HEK293T (Martemyanov); % of 1' G protein subtype (GproteinDb merged): 100%): Here, we quantitatively measure the enzymatic activity of GPCRs in living cells and reveal the G protein selectivity of 124 GPCRs with the exact rank order of their G protein preference. Using this information, we establish a classification of GPCRs by functional selectivity, discover the existence of a G12/13-coupled receptor, G15-coupled receptors, and a variety of subclasses for Gi/o-, Gq-, and Gs-coupled receptors, culminating in development of the predictive algorithm of G protein selectivity.
41. TACR3 (Neuromedin-K receptor) up-regulates the activity of GNAQ by binding.
  Evidence (PMID 31160049; Homo sapiens, HEK-293A cell; GPCR-Ga dataset): Here we systematically quantified ligand-induced interactions between 148 GPCRs and all 11 unique G alpha subunit C-termini. For each receptor, we probed chimeric G alpha subunit activation via a transforming growth factor-alpha (TGF alpha) shedding response in HEK293 cells lacking endogenous Gq/11- and G12/13- signaling.   We defined positive coupling if any member of the subfamily scored LogRAi ≥ -1 and negative coupling if all of the members scored LogRAi < -1 (Figure 3A-B). ROC analysis gives AUC = 0.78 (Figure S4A) when considering high-confidence known coupling data and suggested a threshold of LogRAi ≥ -1.0 for defining true couplings.   The score associated to this interaction has a LogRAi ≥ -1.0.
  Evidence (PMID 37742189; Homo sapiens, HEK-293A cell; Subtype(s): Gq; Source: Martemyanov; Cell line: HEK293T (Martemyanov); % of 1' G protein subtype (GproteinDb merged): 100%): Here, we quantitatively measure the enzymatic activity of GPCRs in living cells and reveal the G protein selectivity of 124 GPCRs with the exact rank order of their G protein preference. Using this information, we establish a classification of GPCRs by functional selectivity, discover the existence of a G12/13-coupled receptor, G15-coupled receptors, and a variety of subclasses for Gi/o-, Gq-, and Gs-coupled receptors, culminating in development of the predictive algorithm of G protein selectivity.
42. TBXA2R (Thromboxane A2 receptor) up-regulates the activity of GNAQ by binding.
  Evidence (PMID 37742189; Homo sapiens, HEK-293A cell; Subtype(s): Gq; Source: Lambert, Martemyanov; Cell line: HEK293A (); HEK293 (Lambert); HEK293T (Martemyanov); % of 1' G protein subtype (GproteinDb merged): 56%): Here, we quantitatively measure the enzymatic activity of GPCRs in living cells and reveal the G protein selectivity of 124 GPCRs with the exact rank order of their G protein preference. Using this information, we establish a classification of GPCRs by functional selectivity, discover the existence of a G12/13-coupled receptor, G15-coupled receptors, and a variety of subclasses for Gi/o-, Gq-, and Gs-coupled receptors, culminating in development of the predictive algorithm of G protein selectivity.
  Evidence (PMID 31160049; Homo sapiens; GPCR-Ga dataset): Here we systematically quantified ligand-induced interactions between 148 GPCRs and all 11 unique G alpha subunit C-termini. For each receptor, we probed chimeric G alpha subunit activation via a transforming growth factor-alpha (TGF alpha) shedding response in HEK293 cells lacking endogenous Gq/11- and G12/13- signaling.   We defined positive coupling if any member of the subfamily scored LogRAi ≥ -1 and negative coupling if all of the members scored LogRAi < -1 (Figure 3A-B). ROC analysis gives AUC = 0.78 (Figure S4A) when considering high-confidence known coupling data and suggested a threshold of LogRAi ≥ -1.0 for defining true couplings.   The score associated to this interaction has a LogRAi ≥ -1.0.
43. TRHR (Thyrotropin-releasing hormone receptor) up-regulates the activity of GNAQ by binding.
  Evidence (PMID 23248581; Homo sapiens, thyroid gland): TRH receptors are textbook calcium-mobilizing receptors: they are coupled to Gq and G11, which activate phospholipase Cβ (PLCβ).
44. TSHR (Thyrotropin receptor) up-regulates the activity of GNAQ by binding.
  Evidence (PMID 32698392; Homo sapiens, thyroid gland): Activation of TSHR and the linked signaling cascades through binding of circulating TSH plays a pivotal role in controlling thyrocyte growth and in regulating thyroid hormone production/secretion. This is executed through switching on different subtypes of G proteins and signaling pathways. Among them, the Gαs- and Gαq-induced cascades are of the greatest importance, as they have been tightly linked to specific intracellular signal transductions downstream of TSHR in response to stimulations
45. UTS2R (Urotensin-2 receptor) up-regulates the activity of GNAQ by binding.
  Evidence (PMID 31160049; Homo sapiens, HEK-293A cell; GPCR-Ga dataset): Here we systematically quantified ligand-induced interactions between 148 GPCRs and all 11 unique G alpha subunit C-termini. For each receptor, we probed chimeric G alpha subunit activation via a transforming growth factor-alpha (TGF alpha) shedding response in HEK293 cells lacking endogenous Gq/11- and G12/13- signaling.   We defined positive coupling if any member of the subfamily scored LogRAi ≥ -1 and negative coupling if all of the members scored LogRAi < -1 (Figure 3A-B). ROC analysis gives AUC = 0.78 (Figure S4A) when considering high-confidence known coupling data and suggested a threshold of LogRAi ≥ -1.0 for defining true couplings.   The score associated to this interaction has a LogRAi ≥ -1.0.
46. VIPR1 (Vasoactive intestinal polypeptide receptor 1) up-regulates the activity of GNAQ by binding.
  Evidence (PMID 37742189; Homo sapiens, HEK-293A cell; Subtype(s): Gq; Source: Bouvier, Martemyanov; Cell line: HEK293T (Bouvier, Martemyanov); % of 1' G protein subtype (GproteinDb merged): 36%): Here, we quantitatively measure the enzymatic activity of GPCRs in living cells and reveal the G protein selectivity of 124 GPCRs with the exact rank order of their G protein preference. Using this information, we establish a classification of GPCRs by functional selectivity, discover the existence of a G12/13-coupled receptor, G15-coupled receptors, and a variety of subclasses for Gi/o-, Gq-, and Gs-coupled receptors, culminating in development of the predictive algorithm of G protein selectivity.
  Evidence (PMID 35302493; Homo sapiens, HEK-293A cell; Subtype(s): Gq; Source: Bouvier, Martemyanov; Cell line: HEK293T (Bouvier, Martemyanov); % of 1' G protein subtype (GproteinDb merged): 36%): This study describes the development and validation of a genetically encoded ebBRET-based biosensor platform allowing live-cell mapping of GPCR-G protein coupling preferences covering 12 heterotrimeric G proteins. Profiling of 100 therapeutically relevant human GPCRs resulted in 1500 pathway-specific concentration-response curves and revealed a great diversity of coupling profiles ranging from exquisite selectivity to broad promiscuity.In our dataset, which is the first using unmodified GPCRs and Gα proteins (except for Gs), 29% of the receptors coupled to only one family, whereas others displayed more promiscuity by coupling to 2, 3, or 4 families (36%, 25%, and 10%, respectively).
47. VIPR2 (Vasoactive intestinal polypeptide receptor 2) up-regulates the activity of GNAQ by binding.
  Evidence (PMID 37742189; Homo sapiens, HEK-293A cell; Subtype(s): Gq; Source: Martemyanov; Cell line: HEK293T (Martemyanov); % of 1' G protein subtype (GproteinDb merged): 10%): Here, we quantitatively measure the enzymatic activity of GPCRs in living cells and reveal the G protein selectivity of 124 GPCRs with the exact rank order of their G protein preference. Using this information, we establish a classification of GPCRs by functional selectivity, discover the existence of a G12/13-coupled receptor, G15-coupled receptors, and a variety of subclasses for Gi/o-, Gq-, and Gs-coupled receptors, culminating in development of the predictive algorithm of G protein selectivity.
48. tetrafluoroaluminate(1-) (chemical) up-regulates the activity of GNAQ by chemical activation.
  Evidence (PMID 9305846; Spodoptera frugiperda, SF-9 cell): Aluminium tetrafluoride (AlF−4) interacts with Gα-bound GDP to mimic GTP and to activate G proteins13. AlF−4-activated Gαq-GDP increased Btk activity as expected
49. GDP (small molecule) down-regulates GNAQ by chemical inhibition.
  Evidence (PMID 12040175; Homo sapiens): Agonist binding triggers a conformational change in the receptor, which catalyses the dissociation of gdp from the alfa subunit followed by gtp-binding to galfa and the dissociation of galfa from gbetagamma subunits1.